Pathway: isopentenyl diphosphate biosynthesis via DXP pathway
Organism: Pelotomaculum thermopropionicum (strain DSM 13744 / JCM 10971 / SI)

Class: Isoprenoid biosynthesis

Sub-pathway: isopentenyl diphosphate from 1-deoxy-D-xylulose 5-phosphate
Step 1 of 6: 1-deoxy-D-xylulose 5-phosphate reductoisomerase, gene dxr (PTH_1260), UniProt A5D2U3, EC 1.1.1.267
  1-deoxy-D-xylulose 5-phosphate + NADPH + H(+) => 2-C-methyl-D-erythritol 4-phosphate + NADP(+) [RHEA:13717]
  Cofactors: Mg(2+), Mn(2+)
  Function: Catalyzes the NADPH-dependent rearrangement and reduction of 1-deoxy-D-xylulose-5-phosphate (DXP) to 2-C-methyl-D-erythritol 4-phosphate (MEP).
  Evidence for the pathway: by sequence model
Step 2 of 6: 2-C-methyl-D-erythritol 4-phosphate cytidylyltransferase, gene ispD (PTH_0289), UniProt A5D5L4, EC 2.7.7.60
  2-C-methyl-D-erythritol 4-phosphate + CTP + H(+) = 4-CDP-2-C-methyl-D-erythritol + diphosphate [RHEA:13429]
  Evidence for the pathway: by sequence model
Step 3 of 6: 4-diphosphocytidyl-2-C-methyl-D-erythritol kinase, gene ispE (PTH_0096), UniProt A5D654, EC 2.7.1.148
  4-CDP-2-C-methyl-D-erythritol + ATP = 4-CDP-2-C-methyl-D-erythritol 2-phosphate + ADP + H(+) [RHEA:18437]
  Function: Catalyzes the phosphorylation of the position 2 hydroxy group of 4-diphosphocytidyl-2C-methyl-D-erythritol.
  Evidence for the pathway: by sequence model
Step 4 of 6: 2-C-methyl-D-erythritol 2,4-cyclodiphosphate synthase, gene ispF (PTH_0290), UniProt A5D5L5, EC 4.6.1.12
  4-CDP-2-C-methyl-D-erythritol 2-phosphate = 2-C-methyl-D-erythritol 2,4-cyclic diphosphate + CMP [RHEA:23864]
  Cofactors: a divalent metal cation
  Evidence for the pathway: by sequence model
